3-hexulose-6-phosphate isomerase (EC 5.3.1.27): catalytic mechanism

3-hexulose-6-phosphate (PHI) catalyses the isomerisation between 3-hexulose 6-phosphate and fructose 6-phosphate. PHI is part of the ribulose monophosphate (RuMP) pathway, which in one direction removes the toxic metabolite formaldehyde by assimilation into fructose-6-phosphate [PMID:10648518]. In the other direction, in species lacking a complete pentose phosphate pathway, the RuMP pathway yields ribulose-5-phosphate, necessary for nucleotide biosynthesis, at the cost of also yielding formaldehyde. These latter species tend usually have a formaldehyde-activating enzyme to attach formaldehyde to the C1 carrier tetrahydromethanopterin.
Reference protein: 3-hexulose-6-phosphate isomerase, hxlB (P42404) of Bacillus subtilis (strain 168)
Reaction: D-arabino-hex-3-ulose 6-phosphate(2-) (CHEBI:58542) => beta-D-fructofuranose 6-phosphate(2-) (CHEBI:57634)

Catalytic residues:
- Arg57 (Arg57 in PDB 1m3s chain A, CATH 3.40.50.10490): enhance reactivity
- His60 (His60 in PDB 1m3s chain A, CATH 3.40.50.10490): electrostatic stabiliser
- Asp160 (Asp160 in PDB 1m3s chain A, CATH 3.40.50.10490): electrostatic stabiliser
- Glu152 (Glu152 in PDB 1m3s chain B, CATH 3.40.50.10490): covalent catalysis
- Ser149 (Ser149 in PDB 1m3s chain B, CATH 3.40.50.10490): electrostatic stabiliser
- Ser88 (Ser88 in PDB 1m3s chain B, CATH 3.40.50.10490): electrostatic stabiliser
- Arg46 (Arg46 in PDB 1m3s chain B, CATH 3.40.50.10490): enhance reactivity

Mechanism proposal 1 (rating 2 of 3): The phosphate-binding site is constructed by strictly conserved and characteristic loops between alpha helices and beta strands, employing several hydroxyl groups from serine and threonine residues and a number of backbone nitrogens. From several potentially catalytic residues, Glu-152 has been identified as the most probable catalytic nucleophile. There is no full mechanism proposal for this enzyme at the moment.
Step 1. 
References: A novel operon encoding formaldehyde fixation: the ribulose monophosphate pathway in the gram-positive facultative methylotrophic bacterium Mycobacterium gastri MB19. (PMID:10648518); Crystal structure of Bacillus subtilis YckF: structural and functional evolution (PMID:15363790)
